GPD2 (SGD:S000005420)
GO-CAM causal activity model. Organism: Saccharomyces cerevisiae S288C.

Annotated activities:
- GPD2 has glycerol-3-phosphate dehydrogenase [NAD(P)+] activity [mutant phenotype: PMID 9171333]
- GPD2 acts in glycerol metabolic process [mutant phenotype: PMID 9171333]
Other statements:
- GPD2 (located in cytosol) [author statement supported by traceable reference: PMID 10781551]
- GPD2 (located in mitochondrion) [high throughput direct assay: PMID 24769239]